Type: synthetic organic

Targets:
Cav1.1 [Cacna1s] (gating inhibitor, antagonist; pKd 9.2; rat; PMID 7476334)
Cav1.1 [CACNA1S] (gating inhibitor, antagonist; pKd 9.7; human; PMID 2411596)
Cav1.2 [Cacna1c] (gating inhibitor, antagonist; pKd 10.1; mouse; PMID 15146240)
Cav1.2 [CACNA1C] (gating inhibitor, antagonist; pKd 10.1-11.0; human; PMID 10072735)
Cav1.3 [CACNA1D] (gating inhibitor; pKd 9.4; human; PMID 11285265)

Ligand: [3H](+)-isradipine